PPIB (peptidylprolyl isomerase B (cyclophilin B))
Signalling relations curated in SPIKE. Organism: Homo sapiens.

Interacts with: VHL (Y2H) [PMID 17145710, 17353931]; SGTB (IP) [PMID 16713569]; PRL (IP) [PMID 16713569]; PINX1 (IP) [PMID 17353931]; IKBKE (Y2H) [PMID 17145710, 17353931]; DNM2 (IP) [PMID 16169070, 16713569]; APOB (IP) [PMID 16713569]; FTSJ1 (Y2H) [PMID 17145710, 17353931]; MCC (Y2H) [PMID 17145710]; CAMLG (IP) [PMID 16713569]; UBQLN4 (IP) [PMID 16713569]; STAT5A (IP) [PMID 16713569]; TMBIM4 (Y2H) [PMID 17145710, 17353931]; TRAF1 (Y2H) [PMID 14743216, 17145710]; TRAF6 (Y2H) [PMID 17145710, 17353931]; HLA-B (Y2H) [PMID 17145710, 17353931]; OGT (IP) [PMID 16713569]